MNXR162653: Tripeptide transport

Reaction: Serine-glutamine-glycine tripeptide (MNXM1094117) [side 1] + H(+) (MNXM1) [side 1] + ADP (MNXM40333) [side 1] + phosphate (MNXM9) [side 1] = Serine-glutamine-glycine tripeptide (MNXM1094117) [side 2] + ATP (MNXM3) [side 1] + H2O (WATER) [side 1]
Mass and charge balanced. Transport between compartments.
Compounds:
- Serine-glutamine-glycine tripeptide (MNXM1094117; biggM:serglugly)
- H(+) (MNXM1; mnx:PROTON), H, charge 1, SMILES [H+]
- ADP (MNXM40333; chebi:456216), C10H12N5O10P2, charge -3, SMILES NC1=NC=NC2=C1N=CN2[C@@H]1O[C@H](COP(=O)([O-])OP(=O)([O-])[O-])[C@@H](O)[C@H]1O
- phosphate (MNXM9; chebi:43474), HO4P, charge -2, SMILES [H]OP(=O)([O-])[O-]
- ATP (MNXM3; chebi:30616), C10H12N5O13P3, charge -4, SMILES NC1=NC=NC2=C1N=CN2[C@@H]1O[C@H](COP(=O)([O-])OP(=O)([O-])OP(=O)([O-])[O-])[C@@H](O)[C@H]1O
- H2O (WATER; mnx:WATER), H2O, charge 0, SMILES [H]O[H]

The same reaction in each source database:
- BiGG SERGLUGLNtr (Tripeptide transport): ADP C10H12N5O10P2 [cytosol] + H+ [cytosol] + Phosphate [cytosol] + Serine-glutamine-glycine tripeptide [cytosol] = ATP C10H12N5O13P3 [cytosol] + H2O H2O [cytosol] + Serine-glutamine-glycine tripeptide [extracellular]
